Regulation of RetGC1 by RD3 in cones_Visual perception (Human)
Organism: Homo sapiens
Type: Gene Ontology causal activity model

Activities in causal order:
1. enzyme inhibitor activity, enabled by RD3 [PMID 21078983]
   input: GUCY2D [PMID 21078983]
   occurs in: photoreceptor outer segment (part of retinal cone cell) [GO_REF:0000024]
   part of: negative regulation of guanylate cyclase activity (part of visual perception) [PMID 21928830]
   directly negatively regulates (-) step 2 (GUCY2D guanylate cyclase activity) [PMID 21078983]
2. guanylate cyclase activity, enabled by GUCY2D [PMID 21928830, PMID 30319355]
   GTP(4-) (located in cytosol) => 3',5'-cyclic GMP(1-) (located in cytosol) [PMID 21928830, PMID 30319355]
   occurs in: photoreceptor outer segment membrane (part of retinal cone cell) [PMID 7912093]
   part of: regulation of opsin-mediated signaling pathway (part of visual perception) [PMID 9888789]

Gene products: GUCY2D, RD3